Pathway figure: Proposed model of SREBP modulation of cellulase secretion in N. crassa
Paper: Deciphering the Regulatory Network between the SREBP Pathway and Protein Secretion in Neurospora crassa. Lina Qin, et al. mBio. 2017 Mar-Apr;8(2):e00233-17. PMC5395666, F7

Caption: Proposed model of SREBP modulation of cellulase secretion in N. crassa. Genes encoding cellulases, including the LPMO genes, are induced by CLR-2 in response to the presence of plant biomass. The IRE-1/HAC-1-mediated UPR is triggered to meet the demand for protein folding in the ER during the trafficking of cellulases through the secretion pathway. The SREBP pathway is activated when the cells sense a low-oxygen environment, perhaps partially due to the demands of cellulase trafficking and contributed by oxygen-consuming extracellular enzymes, such as LPMOs. The ER-bond SAH-2-SCP-1 complex is transported to the Golgi apparatus, where SAH-2 is processed by the Dsc complex and rhomboid protease Rbd-2 to release the activated N-SAH-2, which enters the nucleus and activates genes required for ergosterol biosynthesis. Meanwhile, activated SAH-2 blocks the expression of genes (at some level) encoding extracellular oxygen-consuming enzymes (CDH-1 and LPMOs) and genes associated with an IRE-1/HAC-1-independent UPR pathway to limit the consumption of oxygen in surrounding cells. The green arrows indicate the UPR pathway, the purple arrows indicate cellulase enzyme trafficking and secretion, and the light blue arrows indicate the SAH-2 (SREBP) pathway.
